A human disease entry

Genes
- DHCR24 (24-dehydrocholesterol reductase)

Pathways
- Steroid biosynthesis (hsa00100)

Networks
- Cholesterol biosynthesis (nt06034)

Name of this disease: Desmosterolosis
KEGG disease H00617
Category: Inherited metabolic disorder

Desmosterolosis is a very rare disorder of cholesterol biosynthesis. Multiple congenital malformations including developmental delay, brain malformations, skeletal anomalies, and facial deformities are caused by impaired cholesterol synthesis due to mutations in the enzyme 24-dehydrocholesterol reductase (DHCR24).

Classification
- Human diseases in ICD-11 classification > 05 Endocrine, nutritional or metabolic diseases > Metabolic disorders > Inborn errors of metabolism > 5C52  Inborn errors of lipid metabolism
- Pathway-based classification of diseases > Lipid/glycolipid metabolism > nt06034  Cholesterol biosynthesis

Cross-references
- ICD-11: 5C52.10
- MeSH: C566555
- OMIM: 602398

References
- Schaaf CP et al. Desmosterolosis-phenotypic and molecular characterization of a third case and review of the literature. Am J Med Genet A 155A:1597-604 (2011) doi:10.1002/ajmg.a.34040
- FitzPatrick DR et al. Clinical phenotype of desmosterolosis. PMID:9450875
- Andersson HC et al. Desmosterolosis presenting with multiple congenital anomalies and profound developmental delay. Am J Med Genet 113:315-9 (2002) doi:10.1002/ajmg.b.10873
- Waterham HR et al. Mutations in the 3beta-hydroxysterol Delta24-reductase gene cause desmosterolosis, an autosomal recessive disorder of cholesterol biosynthesis. Am J Hum Genet 69:685-94 (2001) PMID:11519011 [DHCR24]
